# ATM+H2AX+MDC1+MRE11+NBN+RAD50+RNF8
Organism: Homo sapiens
Identifier: complex of O60934_O76064_P16104_P49959_Q13315_Q14676_Q92878

Regulation collected from pathway and interaction resources:
Signalling regulators without a cited paper, each activates ATM+H2AX+MDC1+MRE11+NBN+RAD50+RNF8: HERC2+RNF8+UBE2N+UBE2V2 [KEGG-MEDICUS]

Intercellular roles and location: intracellular